Reaction: 1-O-(trans-sinapoyl)-beta-D-glucose (MNXM1106720) + choline (MNXM90) = D-glucose (MNXM1364061) + O-sinapoylcholine (MNXM2431)
Mass and charge balanced.
Compounds:
- 1-O-(trans-sinapoyl)-beta-D-glucose (MNXM1106720; chebi:16546), C17H22O10, charge 0, SMILES COC1=CC(/C=C/C(=O)O[C@@H]2O[C@H](CO)[C@@H](O)[C@H](O)[C@H]2O)=CC(OC)=C1O
- choline (MNXM90; chebi:15354), C5H14NO, charge 1, SMILES C[N+](C)(C)CCO
- D-glucose (MNXM1364061; chebi:4167), C6H12O6, charge 0, SMILES OC[C@H]1OC(O)[C@H](O)[C@@H](O)[C@@H]1O
- O-sinapoylcholine (MNXM2431; chebi:16353), C16H24NO5, charge 1, SMILES COC1=CC(/C=C/C(=O)OCC[N+](C)(C)C)=CC(OC)=C1O

The same reaction in each source database:
- KEGG: D-Glucose + Sinapine <=> 1-O-Sinapoyl-beta-D-glucose + Choline
- MetaCyc: 1-O-sinapoyl-beta-D-glucose + choline => O-sinapoylcholine + D-glucopyranose
- Rhea: 1-O-(trans-sinapoyl)-beta-D-glucose + choline = O-sinapoylcholine + D-glucose
- ModelSEED: D-Glucose + Sinapine = Choline + 1-O-Sinapoyl-beta-D-glucose

Names: 1-O-(4-hydroxy-3,5-dimethoxycinnamoyl)-beta-D-glucose:choline 1-O-(4-hydroxy-3,5-dimethoxycinnamoyl)transferase; 1-O-(4-Hydroxy-3,5-dimethoxycinnamoyl)-beta-D-glucose:choline 1-O-(4-Hydroxy-3,5-dimethoxycinnamoyl)transferase; 1-O-(4-Hydroxy-3,5-dimethoxycinnamoyl)-beta-D-glucose:choline; 1-O-(4-Hydroxy-3,5-dimethoxycinnamoyl)transferase; R03075; sinapoylglucose--choline O-sinapoyltransferase
EC numbers: 2.3.1.91 (sinapoylglucose--choline O-sinapoyltransferase)
Source identifiers: KEGG R03075, MetaCyc 2.3.1.91-RXN, Rhea 12024, ModelSEED rxn02207
MetaNetX MNXR107932
